Pathway figure: Host Glycan Sugar-Specific Pathways in Streptococcus pneumonia: Galactose as a Key Sugar in Colonisation and Infection
Paper: Host Glycan Sugar-Specific Pathways in Streptococcus pneumonia: Galactose as a Key Sugar in Colonisation and Infection. Laura Paixão, et al. PLoS One. 2015;10(3):e0121042. PMC4380338, F1
Possible Homo sapiens genes, matched automatically to the figure's text: WDTC1, GALK1, SFTPD, GAL, TBP, FBXO3, RASA1, FBP1, NAGA, VCAN, MAN2C1

Caption: Pathways were reconstructed resorting to metabolic databases (MetaCyc and KEGG), genome annotations at NCBI and literature. Genes and intermediates involved in the galactose (Gal), mannose (Man), N-acetylneuraminic acid (NeuNAc), N-acetylgalactosamine (GalNAc), N-acetylglucosamine (GlcNAc) and fucose (Fuc) catabolism are shown. Initial steps of glycolysis are depicted. galM, aldolase 1-epimerase; galK, galactokinase; galT-1, galT-2, galactose 1-phosphate uridylyltransferase; galE-1, galE-2, UDP-glucose 4-epimerase; pgm, phosphoglucomutase/phosphomannomutase family protein; lacA, galactose 6-phosphate isomerase subunit LacA; lacB, galactose 6-phosphate isomerase subunit LacB; lacC, tagatose 6-phosphate kinase; lacD, tagatose 1,6-diphosphate aldolase; manA, mannose 6-phosphate isomerase; SPD_1489, SPD_1163, N-acetylneuraminate lyase; SPD_1488, ROK family protein, nanE-1, nanE-2, N-acetylmannosamine 6-phosphate 2-epimerase; nagA, N-acetylglucosamine 6-phosphate deacetylase; nagB, glucosamine 6-phosphate isomerase; fucI, L-fucose isomerase; fucK, L-fuculose kinase; fucA, L-fuculose phosphate aldolase. α-Gal, α-galactose; α-Gal1P, α-galactose 1-phosphate; α-G1P, α-glucose 1-phosphate; UDP-Glc, UDP-glucose; UDP-Gal, UDP-galactose; Gal6P, galactose 6-phosphate; T6P, tagatose 6-phosphate; TBP, tagatose 1,6-diphosphate; Man6P, mannose 6-phosphate; ManNAc, N-acetylmannosamine; ManNAc6P, N-acetylmannosamine 6-phosphate; GlcNAc6P, N-acetylglucosamine 6-phosphate; GlcN6P, glucosamine 6-phosphate; Fucl, fuculose; Fucl1P, fuculose 1-phosphate; GalNAc6P, N-acetylgalactosamine 6-phosphate; GalN6P, galactosamine 6-phosphate. The upper glycolytic intermediates and gene annotations are as follows: G6P, glucose 6-phosphate; F6P, fructose 6-phosphate; FBP, fructose 1,6-biphosphate; GAP, glyceraldehyde 3-phosphate; DHAP, dihydroxyacetone phosphate. gki, glucokinase; pgi, glucose 6-phosphate isomerase; pfkA, 6-phosphofructokinase; fba, fructose-biphosphate aldolase; tpiA, triosephosphate isomerase. The lower glycolytic pathway is represented by a dashed arrow. Pathways or steps present in other organisms but uncertain in D39 are represented in grey. Vertical arrows near the gene name indicate the upregulation during growth on mucin as compared to Glc, in S. pneumoniae D39.
